Regulon: serC regulon
Species: Caulobacter sp. K31
Database: RegPrecise 3
Biological process: Serine biosynthesis
Regulator family: RF00517
Regulog: serC - Caulobacterales
Regulator type: RNA regulatory element
Size: 2 genes in 1 operons
Method: comparative genomics reconstruction; positions are relative to the first gene's start codon

Regulated operons:
- serC-serA. Element: CCGGCGGGCCACGCC... at -60 (score 52.6). Genes: serC (Caul_4468): Phosphoserine aminotransferase (EC 2.6.1.52); serA (Caul_4467): D-3-phosphoglycerate dehydrogenase (EC 1.1.1.95).
